MNXR157462: Formamidopyrimidine nucleoside triphosphate 7 8-8 9-dihydrolase

Reaction: Formamidopyrimidine nucleoside triphosphate + H2O = triaminopyrimidine triphosphate + formate
Not balanced or not checked.
Compounds:
- Formamidopyrimidine nucleoside triphosphate (MNXM1092966; biggM:fapnt)
- H2O (WATER; mnx:WATER), H2O, charge 0, SMILES [H]O[H]
- triaminopyrimidine triphosphate (named as in the source reaction)
- formate (MNXM39; chebi:15740), CHO2, charge -1, SMILES [H]C(=O)[O-]

The same reaction in each source database:
- BiGG FORMANT (Formamidopyrimidine nucleoside triphosphate 7 8-8 9-dihydrolase): Formate + H+ + Triaminopyrimidine triphosphate = H2O H2O + Formamidopyrimidine nucleoside triphosphate
